Pathway: L-histidine biosynthesis
Organism: Methylocella silvestris (strain DSM 15510 / CIP 108128 / LMG 27833 / NCIMB 13906 / BL2)

Class: Amino-acid biosynthesis

Sub-pathway: L-histidine from 5-phospho-alpha-D-ribose 1-diphosphate
Step 4 of 9: 1-(5-phosphoribosyl)-5-[(5-phosphoribosylamino)methylideneamino] imidazole-4-carboxamide isomerase, gene hisA (Msil_2551), UniProt B8EM86, EC 5.3.1.16
  1-(5-phospho-beta-D-ribosyl)-5-[(5-phospho-beta-D-ribosylamino)methylideneamino]imidazole-4-carboxamide = 5-[(5-phospho-1-deoxy-D-ribulos-1-ylimino)methylamino]-1-(5-phospho-beta-D-ribosyl)imidazole-4-carboxamide [RHEA:15469]
  Location: Cytoplasm
  Evidence for the pathway: by sequence model
Step 5 of 9: Imidazole glycerol phosphate synthase subunit HisF, gene hisF (Msil_2549), UniProt B8EM84, EC 4.3.2.10
  5-[(5-phospho-1-deoxy-D-ribulos-1-ylimino)methylamino]-1-(5-phospho-beta-D-ribosyl)imidazole-4-carboxamide + L-glutamine = D-erythro-1-(imidazol-4-yl)glycerol 3-phosphate + 5-amino-1-(5-phospho-beta-D-ribosyl)imidazole-4-carboxamide + L-glutamate + H(+) [RHEA:24793]
  Location: Cytoplasm
  Evidence for the pathway: by sequence model
Step 6 of 9: Imidazoleglycerol-phosphate dehydratase, gene hisB (Msil_2554), UniProt B8EM89, EC 4.2.1.19
  D-erythro-1-(imidazol-4-yl)glycerol 3-phosphate = 3-(imidazol-4-yl)-2-oxopropyl phosphate + H2O [RHEA:11040]
  Location: Cytoplasm
  Evidence for the pathway: by sequence model
